iIS312_Amastigote: *Phenylalanine, Tyrosine, Tryptophan biosynthesis
Organism: Trypanosoma cruzi Dm28c
2 reactions and 3 genes.

1. Phenylalanyl-tRNA synthetase (PHETRS), EC 6.1.1.20
   ATP C10H12N5O13P3 + L-Phenylalanine + TRNA(Phe) => AMP C10H12N5O7P + L-Phenylalanyl-tRNA(Phe) + Diphosphate  (cytosol)
   Genes: TCDM_04396 or TCDM_04472
   KEGG R03660; MetaNetX MNXR102634

2. Tyrosyl-tRNA synthetase (TYRTRS), EC 6.1.1.1
   ATP C10H12N5O13P3 + TRNA(Tyr) + L-Tyrosine => AMP C10H12N5O7P + Diphosphate + L-Tyrosyl-tRNA(Tyr)  (cytosol)
   Genes: TCDM_06724
   KEGG R02918; MetaNetX MNXR105001